Compound: (S)-3-Hydroxybutanoate
KEGG compound C03197
Also called: (S)-3-Hydroxybutanoic acid

## Properties
  Formula: C4H8O3
  Exact mass: 104.0473
  Mol weight: 104.10

## Reactions
  (S)-3-Hydroxybutanoate + 2-Oxoglutarate <=> Acetoacetate + (R)-2-Hydroxyglutarate (R03225, EC 1.1.99.24)

## Classification
  Lipids > FA  Fatty acyls > FA01 Fatty Acids and Conjugates > FA0105 Hydroxy fatty acids

## Cross-references
  PubChem: 6074
  LIPIDMAPS: LMFA01050463
  PDB-CCD: 3HL[PDBj]
  NIKKAJI: J618A
